EC 1.14.14.100: dihydrosanguinarine 10-monooxygenase

Reaction catalysed:
- dihydrosanguinarine + reduced [NADPH--hemoprotein reductase] + O2 = 10-hydroxydihydrosanguinarine + oxidized [NADPH--hemoprotein reductase] + H2O + H(+)
Other names: dihydrosanguinarine 10-hydroxylase
Comments:
- A cytochrome P450 (heme-thiolate) protein involved in benzophenanthridine alkaloid synthesis in higher plants.
- Formerly EC 1.14.13.56.
Class: Oxidoreductases (EC 1.-.-.-) > Acting on paired donors, with incorporation or reduction of molecular oxygen. The oxygen incorporated need not be derived from O2 (EC 1.14.-.-) > With reduced flavin or flavoprotein as one donor, and incorporation of one atom of oxygen (EC 1.14.14.-)
Rhea reactions: dihydrosanguinarine + reduced [NADPH--hemoprotein reductase] + O2 = 10-hydroxydihydrosanguinarine + oxidized [NADPH--hemoprotein reductase] + H2O + H(+) (RHEA:10528)
